D-glucarate degradation in Acinetobacter baylyi (strain ATCC 33305 / BD413 / ADP1)

Class: Carbohydrate acid metabolism

Member: Alpha-ketoglutaric semialdehyde dehydrogenase, gene ACIAD0131, UniProt Q6FFQ0, EC 1.2.1.26
  2,5-dioxopentanoate + NADP(+) + H2O = 2-oxoglutarate + NADPH + 2 H(+) [RHEA:11296] PMID:18364348
  Function: Catalyzes the NAD(P)(+)-dependent oxidation of alpha-ketoglutaric semialdehyde (alphaKGSA) to alpha-ketoglutarate in the D-glutarate degradation pathway.
  Evidence for the pathway: experimental (PMID:18364348)

Sub-pathway: 2,5-dioxopentanoate from D-glucarate
Step 1 of 2: Glucarate dehydratase, gene gudD (ACIAD0128), UniProt Q6FFQ2, EC 4.2.1.40
  D-glucarate = 5-dehydro-4-deoxy-D-glucarate + H2O [RHEA:14573] PMID:18364348
  L-idarate = D-glucarate [RHEA:35619]
  Cofactors: Mg(2+)
  Evidence for the pathway: experimental (PMID:18364348)
Step 2 of 2: Probable 5-dehydro-4-deoxyglucarate dehydratase, gene ACIAD0130, UniProt Q6FFQ1, EC 4.2.1.41
  5-dehydro-4-deoxy-D-glucarate + H(+) = 2,5-dioxopentanoate + CO2 + H2O [RHEA:24608] PMID:18364348
  Evidence for the pathway: experimental (PMID:18364348)
